Study workflow
Current gene panels account for nearly all homologous recombination repair-associated multiple-case breast cancer families. Thibaut S. Matis, et al. NPJ Breast Cancer. 2021;7:109. PMC8387362, F1

(1) all eligible women were selected based on their personal and family history of cancer (red and pink women) and (2) received prior clinical screening. (3) unsolved cases were selected for WES through normal/tumor pair samples from blood lymphocytes and FFPE tissues. (4) sequencing data were analyzed through a germline candidate variant detection algorithm focused on homology-directed repair candidates following a classical BCSG model. (5) tumor landscapes were evaluated through a variant calling pipeline designed to minimize artifacts and a second-hit detection strategy based on the biological mechanism (i.e. defects in the hr pathway). (6) candidate BCSGs were re-evaluated in the context of a patient harboring a germline variant with an HRD tumor and second hit.

Possible Homo sapiens genes, matched automatically to the figure's text: BRDT, BRCA1, BRCA2, PTEN, NCOR1, EXO1, ERCC2, PALB2, ATM
